One subsystem of Koduru2022 - Leuconostoc mesenteroides subsp. mesenteroides ATCC 8293 (BioModels MODEL2311240001), a genome-scale metabolic model of Leuconostoc mesenteroides subsp. mesenteroides ATCC 8293: 12 reactions and 13 genes.

- beta-D-glucose 6-phosphate + Nicotinamide adenine dinucleotide phosphate -> 6-phospho-D-glucono-1,5-lactone + Proton + Nicotinamide adenine dinucleotide phosphate - reduced in the cytoplasm. beta-D-Glucose-6-phosphate:NADP+ 1-oxoreductase (EC 1.1.1.49), encoded by zwf. Closed in the default model.
- D-Glucose 6-phosphate + Nicotinamide adenine dinucleotide phosphate <-> 6-phospho-D-glucono-1,5-lactone + Proton + Nicotinamide adenine dinucleotide phosphate - reduced in the cytoplasm. glucose 6-phosphate dehydrogenase (EC 1.1.1.49), encoded by zwf.
- 6-phospho-D-glucono-1,5-lactone + Water -> 6-Phospho-D-gluconate + Proton in the cytoplasm. 6-phosphogluconolactonase (EC 3.1.1.31), encoded by LEUM_RS03200.
- 6-Phospho-D-gluconate + Nicotinamide adenine dinucleotide phosphate <-> Carbon dioxide + Nicotinamide adenine dinucleotide phosphate - reduced + D-Ribulose 5-phosphate in the cytoplasm. phosphogluconate dehydrogenase (EC 1.1.1.44), encoded by gnd or gndA.
- D-Ribulose 5-phosphate -> D-Xylulose 5-phosphate in the cytoplasm. ribulose 5-phosphate 3-epimerase (EC 5.1.3.1), encoded by rpe.
- Phosphate + D-Xylulose 5-phosphate -> Acetyl phosphate + D-glyceraldehyde 3-phosphate + Water in the cytoplasm. phosphoketolase (EC 4.1.2.9), encoded by LEUM_RS07115 or LEUM_RS09550.
- Acetyl phosphate + Adenosine diphosphate <-> Acetate + Adenosine triphosphate in the cytoplasm. acetate kinase (EC 2.7.2.1), encoded by LEUM_RS02290 or LEUM_RS06250.
- Menaquinone 7 + Succinate <-> Fumarate + Menaquinol 7 in the cytoplasm. SUCD3BC (EC 1.3.5.1), encoded by LEUM_RS00460.
- Proton + L-Malate -> Carbon dioxide + D-Lactate in the cytoplasm. Malolactic reaction (EC 4.1.1.101), encoded by LEUM_RS09940. Closed in the default model.
- Bicarbonate + Phosphoenolpyruvate -> Oxaloacetate + Phosphate in the cytoplasm. phosphoenolpyruvate carboxylase (EC 4.1.1.31), encoded by ppcA.
- D-Fructose 6-phosphate + Phosphate -> Acetyl phosphate + D-Erythrose 4-phosphate + Water in the cytoplasm. phosphoketolase (EC 4.1.2.22), encoded by LEUM_RS09550.
- L-Malate -> Fumarate + Water in the cytoplasm. fumarase (EC 4.2.1.2), encoded by LEUM_RS00730. Closed in the default model.

Subsystem: Heterolactic fermentation